Organism: Gallus gallus

Steps, following the curated links (steps without a link are placed after those that make their inputs):

(1) lactate + H+ [extracellular] <=> lactate + H+ [cytosol]
LACT [extracellular region] + H+ [extracellular region] => H+ [cytosol] + LACT [cytosol]
Catalysed by: monocarboxylate transporter:BSG tetramer [plasma membrane], lactate transmembrane transporter activity
The monocarboxylate transporter:basigin complex, associated with the plasma membrane, mediates the reversible uptake of extracellular lactate and a hydrogen ion. No chicken transporter capable of mediating this reaction has been experimentally characterized, although open reading frames capable of encoding protein closely similar to components of the human MCT:basigin complex have been identified computationally in the ENSEMBL chicken gene set. This reaction is inferred from its human counterpart.
Where:
  LACT = (S)-lactic acid
  monocarboxylate transporter:BSG tetramer = complex of SLC16A1, 3, 7, 8 homodimers, 2 BSG isoforms
  SLC16A1, 3, 7, 8 homodimers = any of SLC16A1 homodimer, SLC16A3 homodimer, MCT2 homodimer, SLC16A8 homodimer
  SLC16A1 homodimer = complex of 2 MCT1 (Unknown)
  SLC16A3 homodimer = complex of 2 SLC16A3
  MCT2 homodimer = complex of 2 MCT2 (Unknown)
  SLC16A8 homodimer = complex of 2 MCT3 (Unknown)
  BSG isoforms = any of BSG isoform 1, BSG isoform 2

(2) lactate + NAD+ <=> pyruvate + NADH + H+
NAD + LACT => NADH + H+ + PYR
Compartment: cytosol
Catalysed by: LDH tetramer isoforms, L-lactate dehydrogenase (NAD+) activity (EC 1.1.1.27)
Cytosolic lactate dehydrogenase catalyzes the reversible reaction of lactate and NAD+ to form pyruvate and NADH + H+. There are two isoforms of lactate dehydrogenase encoded by two different genes whose expression levels vary from tissue to tissue and as a function of developmental stage. The active form of the enzyme is a tetramer, whose composition in a tissue appears to be determined by the relative abundances of the two monomer isoforms. All five possible lactate dehydrogenase isoforms have been described; no functional differences among them have been found (Lindsay 1963; Hirota et al. 1990).
Where:
  PYR = pyruvate
  LDH tetramer isoforms = any of LDH A2B2 tetramer, LDH A3B tetramer, LDH A4 tetramer, LDH AB3 tetramer, LDH B4 tetramer
  LDH A2B2 tetramer = complex of 2 LDHA, 2 LDHB
  LDH A3B tetramer = complex of 3 LDHA, LDHB
  LDH A4 tetramer = complex of 4 LDHA
  LDH AB3 tetramer = complex of LDHA, 3 LDHB
  LDH B4 tetramer = complex of 4 LDHB
Evidence (PubMed): 13930828, 2243792
Followed by: step 3

(3) Pyruvate uptake into the mitochondrial matrix
H+ [cytosol] + PYR [cytosol] => H+ [mitochondrial matrix] + PYR [mitochondrial matrix]
Catalysed by: mitochondrial pyruvate carrier [mitochondrial inner membrane], pyruvate transmembrane transporter activity
The mitochondrial uptake of pyruvate is inferred from the process worked out in studies of isolated rat mitochondria (Papa et al. 1971).
Evidence (PubMed): 11945601
Follows, from another pathway: phosphoenolpyruvate + ADP => pyruvate + ATP
Followed by: step 6
Leads on, in another pathway, to: Carboxylation of pyruvate to form oxaloacetate

(4) pyruvate + NADH + H+ <=> lactate + NAD+
NADH + H+ + PYR => NAD + LACT
Compartment: cytosol
Catalysed by: LDH tetramer isoforms, L-lactate dehydrogenase (NAD+) activity (EC 1.1.1.27)
Cytosolic lactate dehydrogenase catalyzes the reversible reaction of pyruvate and NADH + H+ to form lactate and NAD+. There are two isoforms of lactate dehydrogenase encoded by two different genes whose expression levels vary from tissue to tissue and as a function of developmental stage. The active form of the enzyme is a tetramer, whose composition in a tissue appears to be determined by the relative abundances of the two monomer isoforms. All five possible lactate dehydrogenase isoforms have been described; no functional differences among them have been found (Lindsay 1963; Hirota et al. 1990).
Evidence (PubMed): 13930828, 2243792
Follows, from another pathway: phosphoenolpyruvate + ADP => pyruvate + ATP
Followed by: step 5

(5) lactate + H+ [cytosol] <=> lactate + H+ [extracellular]
H+ [cytosol] + LACT [cytosol] => LACT [extracellular region] + H+ [extracellular region]
Catalysed by: monocarboxylate transporter:BSG tetramer [plasma membrane], lactate transmembrane transporter activity
The monocarboxylate transporter:basigin complex, associated with the plasma membrane, mediates the reversible export of cytosolic lactate and a hydrogen ion. No chicken transporter capable of mediating this reaction has been experimentally characterized, although open reading frames capable of encoding protein closely similar to components of the human MCT:basigin complex have been identified computationally in the ENSEMBL chicken gene set. This reaction is inferred from its human counterpart.

(6) pyruvate + CoASH + NAD+ => acetylCoA + CO2 + NADH + H+
NAD + CoA + PYR => Ac-CoA + NADH + H+ + CO2
Compartment: mitochondrial matrix
Catalysed by: pyruvate dehydrogenase complex, dihydrolipoyl dehydrogenase (NADH) activity (EC 1.8.1.4)
Mitochondrial pyruvate dehydrogenase complex catalyzes the reaction of pyruvate, CoASH, and NAD+ to form acetylCoA, CO2, and NADH + H+. No chicken enzyme complex capable of catalyzing this reaction has been identified, although open reading frames capable of encoding proteins closely similar to each of the three authentic human pyruvate dehydrogenase E1, E2, and E3 subunits have been identified computationally in the ENSEMBL chicken gene set. This reaction is inferred from its human counterpart.
Where:
  CoA = coenzyme A(4-)
  Ac-CoA = acetyl-CoA(4-)
  pyruvate dehydrogenase complex = complex of DLD (Unknown), DLAT (Unknown), PDHA1 (Unknown)
Evidence (PubMed): 2188967
Leads on, in another pathway, to: acetyl-CoA + H2O + oxaloacetate => citrate + CoA

Participating genes (5): BSG, LDHA, LDHB, SLC16A3, Unknown

Name of the pathway: Pyruvate metabolism
Reactome R-GGA-373920; GO: pyruvate metabolic process (GO:0006090)

Part of: Metabolism

Pyruvate sits at an intersection of key pathways of energy metabolism. It is the end product of glycolysis and the starting point for gluconeogenesis IWatford 1985). It can be converted by the pyruvate dehydrogenase complex to acetyl CoA which can enter the TCA cycle or serve as the starting point for the syntheses of long chain fatty acids, steroids, and ketone bodies. It also plays a central role in balancing the energy needs of various tissues in the body: under anaerobic conditions (e.g., rapidly exercising white muscle), pyruvate is reduced to lactate which is exported from the cell and taken up by tissues that can re-oxidize it to pyruvate for futher oxidative metabolism via acetyl CoA (e.g., red muscle) or for gluconeogenesis (e.g., kidney cortex) (Wilson et al. 1998; Yorita et al. 1987).
Evidence (PubMed): 9632638, 2985455, 3688272